MNXR170650: reaction in the MetaNetX namespace

Reaction: (9Z,12Z-octadecadienoyl)-sn-glycero-3-phosphocholine (MNXM1089277) + CoA (MNXM727276) = sn-glycerol 3-phosphocholine (MNXM1369256) + (9Z,12Z)-octadecadienoyl-CoA (MNXM735506)
Not balanced or not checked.
Compounds:
- (9Z,12Z-octadecadienoyl)-sn-glycero-3-phosphocholine (MNXM1089277; chebi:140444), C8H18NO6P*2, charge 0, SMILES [*]OC[C@H](COP(=O)([O-])OCC[N+](C)(C)C)O[*]
- CoA (MNXM727276; chebi:57287), C21H32N7O16P3S, charge -4, SMILES CC(C)(COP(=O)([O-])OP(=O)([O-])OC[C@H]1O[C@@H](N2C=NC3=C2N=CN=C3N)[C@H](O)[C@@H]1OP(=O)([O-])[O-])[C@@H](O)C(=O)NCCC(=O)NCCS
- sn-glycerol 3-phosphocholine (MNXM1369256; chebi:16870), C8H20NO6P, charge 0, SMILES C[N+](C)(C)CCOP(=O)([O-])OC[C@H](O)CO
- (9Z,12Z)-octadecadienoyl-CoA (MNXM735506; chebi:57383), C39H62N7O17P3S, charge -4, SMILES CCCCC/C=C\C/C=C\CCCCCCCC(=O)SCCNC(=O)CCNC(=O)[C@H](O)C(C)(C)COP(=O)([O-])OP(=O)([O-])OC[C@H]1O[C@@H](N2C=NC3=C2N=CN=C3N)[C@H](O)[C@@H]1OP(=O)([O-])[O-]

The same reaction in each source database:
- Rhea 56152: sn-glycerol 3-phosphocholine + (9Z,12Z)-octadecadienoyl-CoA = (9Z,12Z-octadecadienoyl)-sn-glycero-3-phosphocholine + CoA
